Proliferation inhibition: The mechanisms of action of S
From Herb to Hope: A Systematic Exploration of Medicinal Plants' Role in Cancer Therapy. Sahar S. Alghamdi, et al. J Cancer. 2025;16(14). PMC12595254, F3

Proliferation inhibition: The mechanisms of action of S. costus involved the modulation of the PI3K/AKT/mTOR pathway, as well as the regulation of the MAPK/ERK pathway. Additionally, S. costus impacts the WNT/β-Catenin pathway by reducing β-catenin levels and depicts the inhibition of the NF-κB pathway. Furthermore, the regulation of cell cycle proteins, such as CDKs and cyclins leading to induction of cell cycle arrest

Automatic matches of the figure's words to Homo sapiens gene names (unchecked): HGF, EGFR, LRP6, LRP5, PTEN, PDK1, APC, RELA, TSC2, TSC1, BAD, MDM2, CDH1, CCND1
